Pathway figure: The common symbiotic pathway
Paper: Does a Common Pathway Transduce Symbiotic Signals in Plant–Microbe Interactions?. Andrea Genre, et al. Front Plant Sci. 2016;7:96. PMC4754458, FIGURE 1

Caption: The common symbiotic pathway. Ten proteins (in green) have been identified as essential for both RLS and AM. In contrast with the conventional representation of signal transduction along the common symbiotic pathway (A), CSP protein location in different plant cell districts (B) highlights the existence of significant discontinuities between three subsets of CSP members. The receptor-like kinase SYMRK is believed to interact with other co-receptors (such as NFR1 and NFR5) at the cell membrane; its cytoplasmic domain binds the mevalonate (MVA) biosynthetic enzyme HMGR1(3-Hydroxy-3-Methylglutaryl CoA Reductase 1), linking SYMRK activation to MVA synthesis in the vicinity of the plasmalemma. Three nucleoporins (NUP85, NUP133, and NENA) localize at the nuclear pore complex, but their role in signal transduction as well as their functional connection with the previous set of CSP proteins remains unclear. The final stretch of the CSP localizes to the nucleoplasm: here, repeated oscillations in Ca2+ concentration (spiking) are generated with the contribution of MCA8 (a nuclear envelope-bound ATP-powered Ca2+ pump) and the potassium channels encoded by CASTOR and POLLUX genes. Such Ca2+-mediated signals are believed to activate the nuclear kinase CCaMK. In turn, CYCLOPS phosphorylation by CCaMK preludes to the regulation of gene expression. (C) Presents a proposal model of receptor complex assortment and CSP protein role in two separate pathways for the transduction of Nod factors or chito-tetraose in legume root hairs and atrichoblasts, respectively. Localized on the plasma membrane of root hairs (left), the extracellular LysM domain of NFR1 and NFR5 directly bind Nod factors (). NFR1 and NFR5 form a complex with SYMRK () and HMGR1 (). MVA, produced upon HMGR1 activation () is small enough to diffuse through the nuclear pore complex without the involvement of nucleoporins (NUPs); nevertheless, the inclusion of three NUPs in the CSP opens the possibility that at least one additional unknown protein (A) is involved, which could be activated as a consequence of MVA production and translocated to the nucleus through the action of NUPs. Ca2+ spiking activation in the nucleoplasm is generated by the recursive release of Ca2+ through unidentified channel proteins (C) in the nuclear envelope, combined with the continuous action of ATP-powered Ca2+ pumps like MCA8 (; ). To consider a minimal number of unidentified proteins, we can assume Ca2+ channels are directly activated by nuclear-imported A. CASTOR/POLLUX has been proposed to act in concert with Ca2+ channels (). The resulting Ca2+ spiking activates CCaMK through a RLS-specific conformational change requiring calmodulin (; ), which then modulates the activity of gene expression regulators, allowing the establishment of RLS (). A parallel pathway acts in atrichoblasts (right), where chito-tetraose (CO4) released by glomeromycetes is recognised by a complex possibly including CERK1 (), SYMRK, and HMGR1. Also in this case an additional protein (B) is proposed to be activated by MVA. B is then translocated to the nucleoplasm, where it activates Ca2+ spiking signals with a distinct, AM-specific signature (; ). Consequently, CCaMK is activated in an AM-specific mode (; ), and its activity regulates AM-specific gene expression.
